MNXR207063: reaction in the MetaNetX namespace

Reaction: 2 NADH + UDP-N-acetyl-alpha-D-mannosaminouronate + 5 H(+) = UDP-N-acetyl-D-mannosamine + 2 NAD(+) + H2O
Mass and charge balanced.

The same reaction in each source database:
- VMH UACMAMO: Water + 2 Nicotinamide adenine dinucleotide + UDP-N-acetyl-D-mannosamine => 3 h + 2 Nicotinamide adenine dinucleotide - reduced + UDP-N-acetyl-D-mannosaminouronate
